One subsystem of Casini2022 - Methanothermobacter marburgensis Marburg (BioModels MODEL2211290003), a genome-scale metabolic model of Methanothermobacter marburgensis str. Marburg: 3 reactions and 2 genes.

reaction | equation | compartment | EC | gene rule | PMID
Cyanide sulfurtransferase (thiosulfate sulfur transferase (TST)) | Hydrogen cyanide, hydrocyanic acid + Thiosulfate, Hyposulfite <=> Intracellular proton, H+_c + Sulfite + Thiocyanate, thiocyanic acid, rhodanide | cytosol | 2.8.1.1 | ISG34_04960 | -
3-mercaptopyruvate sulfurtransferase | Mercaptopyruvate, 2-Oxo-3-sulfanylpropanoate + Reduced thioredoxin <=> Pyruvate + Intracellular proton, H+_c + Hydrogen sulfide + Oxidized thioredoxin | cytosol | 2.8.1.2 | ISG34_04960 | -
Cysteine transaminase | 2-Oxoglutarate + L-Cysteine <=> L-Glutamate + Mercaptopyruvate, 2-Oxo-3-sulfanylpropanoate | cytosol | 2.6.1.1 | ISG34_02300 | -

Subsystem: Small molecular reactions (sulfur)